Hsd17b1, Naglu mouse PMID:29180785
Organism: Mus musculus
Type: Gene Ontology causal activity model

Activities:
1. activity of Hsd17b1 [mutant phenotype: PMID 29180785]
   occurs in: liver [PMID 29180785]
   is causally upstream of or within lipid metabolic process [mutant phenotype: PMID 29180785]
2. activity of Hsd17b1 [mutant phenotype: PMID 29180785]
   is causally upstream of or within adipose tissue development [mutant phenotype: PMID 29180785]
3. activity of Hsd17b1 [mutant phenotype: PMID 29180785]
   is causally upstream of or within skeletal muscle tissue development [mutant phenotype: PMID 29180785]
4. activity of Hsd17b1 [mutant phenotype: PMID 29180785]
   is causally upstream of or within step 5 (gene expression) [mutant phenotype: PMID 29180785]
5. gene expression
   input: Naglu [PMID 29180785]
6. activity of Naglu [mutant phenotype: PMID 29180785]
   is causally upstream of or within glycosaminoglycan metabolic process [mutant phenotype: PMID 29180785]
7. activity of Hsd17b1 [mutant phenotype: PMID 29180785]
   is causally upstream of or within lysosome organization [mutant phenotype: PMID 29180785]

Gene products: Hsd17b1, Naglu